Gulp1: innate immunity interactions
Curated in InnateDB. Organism: Mus musculus.

- Gulp1 physically interacts with Acap1 (physical interaction). coimmunoprecipitation, fibroblast, embryonic fibroblast cell line, PMID 17398097